Ortholog: sulfoquinovose monooxygenase
KEGG ortholog K26058
Symbol: smoC, squD
EC: 1.14.14.181

[Reactions catalysed]
- 6-Sulfo-alpha-D-quinovose + Reduced FMN + Oxygen <=> 6-Dehydro-D-glucose + FMN + Sulfite + H2O (R13569)
- 6-Sulfo-beta-D-quinovose + Reduced FMN + Oxygen <=> 6-Dehydro-D-glucose + FMN + Sulfite + H2O (R13570)

[Pathways]
- Sulfoquinovose metabolism (map00566)
- Metabolic pathways (map01100)

[Modules]
- Sulfoquinovose degradation, sulfoquinovose => glucose (M01051)

[Functional classification]
- KEGG Orthology (KO) > Not Included in Pathway or Brite > Unclassified: metabolism > Enzymes with EC numbers
- Enzymes > 1. Oxidoreductases > 1.14  Acting on paired donors, with incorporation or reduction of molecular oxygen > 1.14.14  With reduced flavin or flavoprotein as one donor, and incorporation of one atom of oxygen into the other donor > 1.14.14.181  sulfoquinovose monooxygenase

[Cross-references]
- COG: COG2141

[References]
- Sharma M et al. Oxidative desulfurization pathway for complete catabolism of sulfoquinovose by bacteria. Proc Natl Acad Sci U S A 119:e2116022119 (2022) doi:10.1073/pnas.2116022119
- Liu J et al. Mechanistically diverse pathways for sulfoquinovose degradation in bacteria. ACS Catal 11:14740-14750 (2021) doi:10.1021/acscatal.1c04321
